Pathway: heme O biosynthesis
Organism: Alcanivorax borkumensis (strain ATCC 700651 / DSM 11573 / NCIMB 13689 / SK2)

Class: Porphyrin-containing compound metabolism

Sub-pathway: heme O from protoheme
Step 1 of 1: Protoheme IX farnesyltransferase, gene cyoE (ABO_1906), UniProt Q0VN94, EC 2.5.1.141
  heme b + (2E,6E)-farnesyl diphosphate + H2O = Fe(II)-heme o + diphosphate [RHEA:28070]
  Location: Cell inner membrane; Multi-pass membrane protein
  Evidence for the pathway: by sequence model
